chondroitin-[core protein] (cpd44526) in ModelSEED biochemistry

formula C54H80N3O44R3, charge -2; SMILES *[NH2+][C@@H](CO[C@@H]1OC[C@@H](O[C@@H]2O[C@H](CO)[C@H](O)[C@H](O[C@@H]3O[C@H](CO)[C@H](O)[C@H](O[C@@H]4O[C@H](C(=O)[O-])[C@@H](O[C@@H]5O[C@H](CO)[C@H](O)[C@H](O[C@@H]6O[C@H](C(=O)[O-])[C@@H](O[C@@H]7O[C@H](CO)[C@H](O)[C@H](OC8O[C@H](C(=O)[O-])[C@@H](O*)[C@H](O)[C@H]8O)[C@H]7NC(C)=O)[C@H](O)[C@H]6O)[C@H]5NC(C)=O)[C@H](O)[C@H]4O)[C@H]3O)[C@H]2O)[C@H](O)[C@H]1O)C(*)=O

Synonyms: a 3-O-chondroitin-L-seryl-[protein]

MetaCyc Chondroitin-Protein

Formed in:
- H2O + Chondroitin-sulfate-GlcA2S <=> Sulfate + H+ + chondroitin-[core protein] (rxn59061)
- H2O + Chondroitin-GalNAc-6S <=> Sulfate + H+ + chondroitin-[core protein] (rxn60098)
Consumed in:
- 3-phosphoadenylylsulfate + chondroitin-[core protein] <=> Adenosine 3-5-bisphosphate + H+ + Chondroitin-sulfate-GlcA2S (rxn57793)
- 3-phosphoadenylylsulfate + chondroitin-[core protein] <=> Adenosine 3-5-bisphosphate + H+ + Chondroitin-GalNAc-6S (rxn58641)
- chondroitin-[core protein] <=> DERMATAN-L-IDURONATE (rxn59787)
- 3-phosphoadenylylsulfate + chondroitin-[core protein] <=> Adenosine 3-5-bisphosphate + H+ + CHONDROITIN-4-SULFATE (rxn60708)